propionyl-CoA(4-) (Homo sapiens): relations recorded in HumanCyc
Pathway Commons derived these pairs by rule from the database's reactions. Any PMIDs belong to those reactions, and may not test the pair.

propionyl-CoA(4-) is produced from (S)-methylmalonyl-CoA(5-) [PMID 12123667, 12955715]; 2-methyl-3-oxoacyl-CoA(4-).
propionyl-CoA(4-) is used to produce 3alpha,7alpha,12alpha-trihydroxy-24-oxo-5beta-cholestan-26-oyl-CoA(4-); 3alpha,7alpha-dihydroxy-24-oxo-5beta-cholestan-26-oyl-CoA(4-); D-erythro-3-methylmalate(2-).
propionyl-CoA(4-) reacts with chenodeoxycholoyl-CoA(4-); choloyl-CoA(4-); glyoxylate.